Organism: Lawsonia intracellularis PHE/MN1-00
Source: RegPrecise 3
Regulator type: Transcription factor
Size: 1 genes in 1 operons
Method: comparative genomics reconstruction; positions are relative to the first gene's start codon

Regulated operons:
Operon dnaJ
  Site: CCTGAAG-(16)-CCCTAT at -71 (score 6.5)
  dnaJ (LI0685): Chaperone protein DnaJ

Regulon: RpoH regulon
Biological process: Heat shock response
Effector: Heat shock
Regulator family: Sigma70
Regulator locus tag: LI0613
Regulog: RpoH - Desulfovibrionales
